# GHRH
Organism: Homo sapiens
Protein name: Somatoliberin

Receptors in cell-cell communication lists:
GHRHR (Growth hormone-releasing hormone receptor): listed by Baccin 2019 (via LIANA), CellCall (via LIANA), CellChatDB (via LIANA), CellChatDB v2, CellPhoneDB (via LIANA), CellPhoneDB v5, CellTalkDB, Cellinker (via LIANA), ConnectomeDB2025, Guide to Pharmacology (via LIANA), HPMR (via LIANA), LIANA consensus, LRdb, NicheNet v1, NicheNet v2, OmniPath ligrecextra, Pavlicev 2017, Qiao 2014, Ramilowski 2015, connectomeDB2020, iTALK; GHRH signalling; secreted signaling; Signaling by Growth hormone-releasing hormone; ligand-receptor; secreted ligand; literature supported; stimulation; PMID 26917260, 7680413, 1333056, 34599099, 33060564, 10537133
VIPR1 (Vasoactive intestinal polypeptide receptor 1): listed by Baccin 2019 (via LIANA), CellChatDB (via LIANA), CellChatDB v2, CellPhoneDB (via LIANA), CellTalkDB, Cellinker (via LIANA), EMBRACE (via LIANA), Guide to Pharmacology (via LIANA), LIANA consensus, LRdb, NicheNet v1, NicheNet v2, OmniPath ligrecextra, Pavlicev 2017, Ramilowski 2015, connectomeDB2020, iTALK; GHRH signalling; secreted signaling; secreted ligand; literature supported; stimulation; PMID 10655511, 8791009
VIPR2 (Vasoactive intestinal polypeptide receptor 2): listed by CellChatDB (via LIANA), CellChatDB v2, Cellinker (via LIANA), LIANA consensus, NicheNet v1, NicheNet v2, Pavlicev 2017; GHRH signalling; secreted signaling; predicted; PMID 10655511
ADCYAP1R1 (Pituitary adenylate cyclase-activating polypeptide type I receptor): listed by CellTalkDB, LIANA consensus, LRdb, NicheNet v1, NicheNet v2, OmniPath ligrecextra; predicted; PMID 32196115
ADRB2 (Beta-2 adrenergic receptor): listed by CellTalkDB, LIANA consensus, LRdb, NicheNet v1, NicheNet v2, OmniPath ligrecextra; predicted; PMID 32196115
ADRB3 (Beta-3 adrenergic receptor): listed by CellTalkDB, LIANA consensus, LRdb, NicheNet v1, NicheNet v2, OmniPath ligrecextra; predicted; PMID 32196115
GHSR (Growth hormone secretagogue receptor type 1): listed by CellChatDB (via LIANA), CellChatDB v2, Cellinker (via LIANA), ConnectomeDB2025, LIANA consensus, NicheNet v2; GHRH signalling; secreted signaling; PMID 19088192
GPR20 (G protein-coupled receptor 20): listed by CellTalkDB, LIANA consensus, LRdb, NicheNet v1, NicheNet v2, OmniPath ligrecextra; predicted; PMID 32196115
GPR84 (G protein-coupled receptor 84): listed by CellTalkDB, LIANA consensus, LRdb, NicheNet v1, NicheNet v2, OmniPath ligrecextra; predicted; PMID 32196115
PTH1R (Parathyroid hormone/parathyroid hormone-related peptide receptor): listed by CellTalkDB, LIANA consensus, LRdb, NicheNet v1, NicheNet v2, OmniPath ligrecextra; predicted; PMID 32196115
RAMP2 (Receptor activity-modifying protein 2): listed by CellTalkDB, LIANA consensus, LRdb, NicheNet v1, NicheNet v2, OmniPath ligrecextra; predicted; PMID 32196115
RAMP3 (Receptor activity-modifying protein 3): listed by CellTalkDB, LIANA consensus, LRdb, NicheNet v1, NicheNet v2, OmniPath ligrecextra; predicted; PMID 32196115
TSHR (Thyrotropin receptor): listed by CellTalkDB, LIANA consensus, LRdb, NicheNet v1, NicheNet v2, OmniPath ligrecextra; predicted; PMID 32196115
DPP4 (Dipeptidyl peptidase 4): listed by Cellinker (via LIANA), LIANA consensus, NicheNet v2
ADORA2A (Adenosine receptor A2a): listed by NicheNet v1; predicted
ADORA2B (Adenosine receptor A2b): listed by NicheNet v1; predicted
ADRB1 (Beta-1 adrenergic receptor): listed by NicheNet v1; predicted
AVPR2 (Vasopressin V2 receptor): listed by NicheNet v1; predicted
CALCR (Calcitonin receptor): listed by NicheNet v1; predicted
CALCRL (Calcitonin gene-related peptide type 1 receptor): listed by NicheNet v1; predicted
CRHR1 (Corticotropin-releasing hormone receptor 1): listed by NicheNet v1; predicted
CRHR2 (Corticotropin-releasing hormone receptor 2): listed by NicheNet v1; predicted
DRD1 (Dopamine receptor D1): listed by NicheNet v1; predicted
DRD5 (Dopamine receptor D5): listed by NicheNet v1; predicted
FSHR (Follicle-stimulating hormone receptor): listed by NicheNet v1; predicted
GCGR (Glucagon receptor): listed by NicheNet v1; predicted
GIPR (Gastric inhibitory polypeptide receptor): listed by NicheNet v1; predicted
GLP1R (Glucagon-like peptide 1 receptor): listed by NicheNet v1; predicted
GLP2R (Glucagon-like peptide 2 receptor): listed by NicheNet v1; predicted
GPBAR1 (G protein-coupled bile acid receptor 1): listed by NicheNet v1; predicted
GPR15 (G protein-coupled receptor 15): listed by NicheNet v1; predicted
GPR150 (Probable G protein-coupled receptor 150): listed by NicheNet v1; predicted
GPR176 (G protein-coupled receptor 176): listed by NicheNet v1; predicted
GPR25 (C-X-C chemokine receptor GPR25): listed by NicheNet v1; predicted
GPR27 (Probable G protein-coupled receptor 27): listed by NicheNet v1; predicted
GPR45 (Probable G protein-coupled receptor 45): listed by NicheNet v1; predicted
GPR83 (G protein-coupled receptor 83): listed by NicheNet v1; predicted
HRH2 (Histamine H2 receptor): listed by NicheNet v1; predicted
HTR4 (5-hydroxytryptamine receptor 4): listed by NicheNet v1; predicted
HTR6 (5-hydroxytryptamine receptor 6): listed by NicheNet v1; predicted
HTR7 (5-hydroxytryptamine receptor 7): listed by NicheNet v1; predicted
LHCGR (Lutropin-choriogonadotropic hormone receptor): listed by NicheNet v1; predicted
MC1R (Melanocyte-stimulating hormone receptor): listed by NicheNet v1; predicted
MC2R (Adrenocorticotropic hormone receptor): listed by NicheNet v1; predicted
MC3R (Melanocortin receptor 3): listed by NicheNet v1; predicted
MC4R (Melanocortin receptor 4): listed by NicheNet v1; predicted
MC5R (Melanocortin receptor 5): listed by NicheNet v1; predicted
NPSR1 (Neuropeptide S receptor): listed by NicheNet v1; predicted
PTGDR (Prostaglandin D2 receptor): listed by NicheNet v1; predicted
PTGER2 (Prostaglandin E2 receptor EP2 subtype): listed by NicheNet v1; predicted
PTGER4 (Prostaglandin E2 receptor EP4 subtype): listed by NicheNet v1; predicted
PTGIR (Prostacyclin receptor): listed by NicheNet v1; predicted
PTH2R (Parathyroid hormone 2 receptor): listed by NicheNet v1; predicted
RAMP1 (Receptor activity-modifying protein 1): listed by NicheNet v1; predicted
RXFP1 (Relaxin receptor 1): listed by NicheNet v1; predicted
RXFP2 (Relaxin receptor 2): listed by NicheNet v1; predicted
SCTR (Secretin receptor): listed by NicheNet v1; predicted
TAAR1 (Trace amine-associated receptor 1): listed by NicheNet v1; predicted